EC 5.3.3.6: methylitaconate DELTA-isomerase (BRENDA)
Reaction: methylitaconate = 2,3-dimethylmaleate
Class: Isomerases > Intramolecular oxidoreductases > Transposing C=C bonds
Synonyms: (R)-3-methylitaconate isomerase, 3-methylitaconate-DELTA-isomerase, Isomerase, methylitaconate, Isomerase, methylitaconate DELTA-, MeIT isomerase, Methylitaconate isomerase, MII
KEGG pathways: Microbial metabolism in diverse environments; Nicotinate and nicotinamide metabolism
MetaCyc pathways: nicotinate degradation III

Protein in Eubacterium barkeri: studied in [Kung 1971a, Hartrampf 1986, Kung 1971b, Alhapel 2006]; mii (Q0QLE6) [Velarde 2009]
Natural substrates and products in Eubacterium barkeri: Methylitaconate -> ? (key step in the overall fermentation of nicotinate) [Kung 1971a]; methylitaconate <=> 2,3-dimethylmaleate [Velarde 2009]
Substrates and products in Eubacterium barkeri: Methylitaconate -> Dimethylmaleate (r) [Kung 1971a, Kung 1971b]; Methylitaconate -> Dimethylmaleate (formation of dimethylmaleate is favored) [Kung 1971a]; Methylitaconate -> Dimethylmaleate (3-methylitaconate. The enzymatically active enantiomer has (R)-configuration; product: 2,3-dimethylmaleate) [Hartrampf 1986]; Methylitaconate -> Dimethylmaleate [Alhapel 2006]; itaconate -> methylmaleate [Velarde 2009]
Metals and ions in Eubacterium barkeri: no metal ion required [Kung 1971b]
Activators (+) in Eubacterium barkeri: EDTA (10 mM, 30% increase in activity) [Kung 1971b]; mercaptan (required for optimal activity) [Kung 1971b]; enzyme contains sulfhydryl groups [Kung 1971b]
Inhibitors (-) in Eubacterium barkeri: GSSG [Kung 1971b]; iodoacetic acid [Kung 1971b]; p-chloromercuriphenyl sulfonic acid [Kung 1971b]
KM in Eubacterium barkeri: 4 mM for dimethylmaleate [Kung 1971b]; 6.2 mM for methylitaconate [Kung 1971b]; 7 mM for methylitaconate ((R,S)-3-methylitaconate) [Velarde 2009]; 60 mM for Itaconate [Velarde 2009]
kcat in Eubacterium barkeri: 2 s-1 for Itaconate [Velarde 2009]; 1720 s-1 for methylitaconate ((R,S)-3-methylitaconate) [Velarde 2009]
Function in Eubacterium barkeri: metabolism (3-methylitaconate-DELTA-isomerase participates in the nicotinate fermentation pathway) [Velarde 2009]
Source tissue in Eubacterium barkeri: culture condition:nicotinic acid-grown cell (not detectable in cells grown on glucose) [Kung 1971a]
Subunits in Eubacterium barkeri: homotetramer (4 * 40270 Da) [Velarde 2009]
Molecular weight in Eubacterium barkeri: 140000 Da (sucrose density gradient centrifugation) [Kung 1971b]; 40270 Da (theoretical, without Strep-tag) [Velarde 2009]; 41500 Da (theoretical, including the Strep-tag) [Velarde 2009]; 45000 Da (apparent molecular mass, determined by SDS-PAGE) [Velarde 2009]
pH optimum in Eubacterium barkeri: 6.8-8.2 [Kung 1971b]; 7.4 (activity assay) [Velarde 2009]
Temperature optimum in Eubacterium barkeri: 25 °C (activity assay) [Velarde 2009]
Storage in Eubacterium barkeri: -20°C, protein concentration 1 mg/ml, little loss of activity after 60 days [Kung 1971b]; -80°C, protein concentration 10 mg/ml, less than 10% loss of activity after 6 months [Kung 1971b]; 0°C, protein concentration 1 mg/ml, little loss of activity after 6 days [Kung 1971b]
Crystal structure in Eubacterium barkeri: the crystal structure of 3-methylitaconate-DELTA-isomerase is solved at a resolution of 2.7 A [Velarde 2009]
Cloning in Eubacterium barkeri: into a pASG-IBA3 vector for expression in Escherichia coli Rosetta cells [Velarde 2009]
Purification in Eubacterium barkeri: affinity purification on a streptavidin column [Velarde 2009]
Names used in Eubacterium barkeri: (R)-3-methylitaconate isomerase [Alhapel 2006]; 3-methylitaconate-DELTA-isomerase [Velarde 2009]; MII [Velarde 2009]

References:
[Kung 1971a] Kung, H.F.; Tsai, L. Nicotinic acid metabolism. VII. Mechanism of action of Clostridial alpha-methyleneglutarate mutase (B12-dependent) and methylitaconate isomerase (1971), J. Biol. Chem., 246, 6436-6443.
[Hartrampf 1986] Hartrampf, G.; Buckel, W. On the steric course of the adenosylcobalamin-dependent 2-methyleneglutarate mutase reaction in Clostridium barkeri (1986), Eur. J. Biochem., 156, 301-304.
[Kung 1971b] Kung, H.F.; Stadtman, T.C. Nicotinic acid metabolism. VI. Purification and properties of alpha-methyleneglutarate mutase (B12-dependent) and methylitaconate isomerase (1971), J. Biol. Chem., 246, 3378-3388.
[Alhapel 2006] Alhapel, A.; Darley, D.J.; Wagener, N.; Eckel, E.; Elsner, N.; Pierik, A.J. Molecular and functional analysis of nicotinate catabolism in Eubacterium barkeri (2006), Proc. Natl. Acad. Sci. USA, 103, 12341-12346.
[Velarde 2009] Velarde, M.; Macieira, S.; Hilberg, M.; Bröker, G.; Tu, S.-M.; Golding, B.T.; Pierik, A.J.; Buckel, W.; Messerschmidt, A. Crystal structure and putative mechanism of 3-methylitaconate-DELTA-isomerase from Eubacterium barkeri (2009), J. Mol. Biol., 391, 609-620.